Ortholog: melanocortin-2 receptor accessory protein
KEGG ortholog K22398
Symbol: MRAP

[Pathways]
  map04900 (map04900)
  Cortisol synthesis and secretion (map04927)
  Cushing syndrome (map04934)

[Diseases]
  Familial glucocorticoid deficiency (H00256)

[Genes in model organisms]
  Homo sapiens (human): MRAP
  Mus musculus (house mouse): Mrap
  Rattus norvegicus (rat): Mrap
  Danio rerio (zebrafish): mrap

[References]
  Xu A et al. Identification of novel putative membrane proteins selectively expressed during adipose conversion of 3T3-L1 cells. Biochem Biophys Res Commun 293:1161-7 (2002) doi:10.1016/S0006-291X(02)00354-6
